Reaction: 2 D-glucose (MNXM1364061) + (20S)-ginsenoside C-Y (MNXM146397) = (20S)-ginsenoside Rb2 (MNXM731884) + 2 H2O (WATER)
Mass and charge balanced.
Compounds:
- D-glucose (MNXM1364061; chebi:4167), C6H12O6, charge 0, SMILES OC[C@H]1OC(O)[C@H](O)[C@@H](O)[C@@H]1O
- (20S)-ginsenoside C-Y (MNXM146397; chebi:77157), C41H70O12, charge 0, SMILES CC(C)=CCC[C@](C)(O[C@@H]1O[C@H](CO[C@@H]2OC[C@H](O)[C@H](O)[C@H]2O)[C@@H](O)[C@H](O)[C@H]1O)[C@H]1CC[C@]2(C)[C@@H]1[C@H](O)C[C@@H]1[C@@]3(C)CC[C@H](O)C(C)(C)[C@@H]3CC[C@]12C
- (20S)-ginsenoside Rb2 (MNXM731884; chebi:77152), C53H90O22, charge 0, SMILES CC(C)=CCC[C@](C)(O[C@@H]1O[C@H](CO[C@@H]2OC[C@H](O)[C@H](O)[C@H]2O)[C@@H](O)[C@H](O)[C@H]1O)[C@H]1CC[C@]2(C)[C@@H]1[C@H](O)C[C@@H]1[C@@]3(C)CC[C@H](O[C@@H]4O[C@H](CO)[C@@H](O)[C@H](O)[C@H]4O[C@@H]4O[C@H](CO)[C@@H](O)[C@H](O)[C@H]4O)C(C)(C)[C@@H]3CC[C@]12C
- H2O (WATER; mnx:WATER), H2O, charge 0, SMILES [H]O[H]

The same reaction in each source database:
- MetaCyc: ginsenoside Rb2 + 2 H2O => ginsenoside C-Y + 2 D-glucopyranose
- Rhea: (20S)-ginsenoside Rb2 + 2 H2O = (20S)-ginsenoside C-Y + 2 D-glucose
- ModelSEED: 2 H2O + ginsenoside Rb2 = 2 D-Glucose + ginsenoside C-Y

Names: ginsenosidase type III
EC numbers: 3.2.1.191 (ginsenosidase type III); 3.2.1.z
Source identifiers: MetaCyc RXN-14600, Rhea 40739, ModelSEED rxn42578
MetaNetX MNXR118792
